daidzein conjugates interconversion (MetaCyc pathway)

7 reactions in ModelSEED biochemistry, ordered through shared intermediates.

1. UDP-glucose + Daidzein <=> UDP + Daidzin
  UDP-glucose:isoflavone 7-O-beta-D-glucosyltransferase, rxn07534; EC 2.4.1.170
2. Malonyl-CoA + Daidzin <=> CoA + Malonyldaidzin
  malonyl-CoA:isoflavone-7-O-beta-D-glucoside 6''-O-malonyltransferase, rxn07535; EC 2.3.1.115; dG'0 0.7 +/- 0.6 kcal/mol (eQuilibrator)
3. H2O + Malonyldaidzin => H+ + Malonate + Daidzin
  RXN-3588.c, rxn23865; dG'0 -6.1 +/- 0.6 kcal/mol (eQuilibrator)
4. H2O + ATP + Malonyl-CoA + Daidzin <=> CoA + PPi + AMP + H+ + Malonyldaidzin
  RXN-3585.c, rxn23864; EC 2.3.1.115; dG'0 -9.1 +/- 0.6 kcal/mol (eQuilibrator)
5. Daidzein + UDP-GLUCOSE <=> UDP + Daidzin
  RXN-3584.c, rxn23863; EC 2.4.1.170
6. H2O + Daidzin <=> H+ + beta-D-Glucose + Daidzein
  RXN-3591.c, rxn23867
7. H2O + Daidzin <=> D-Glucose + H+ + Daidzein
  unnamed reaction, rxn41390

Classes: Interconversions; Isoflavonoid Phytoalexin Biosynthesis; Isoflavonoid Biosynthesis; Phytoalexin Biosynthesis; Activation/Inactivation/Interconversion; Flavonoid Biosynthesis; Phenylpropanoid Derivative Biosynthesis; Secondary Metabolite Biosynthesis